yuxH
Bacillus subtilis 168, DBTBS 4.1

Genes
Genes Synonyms Direction Genome position Function COG ID
yuxH yufA - 3258037..3259266 COG3434T

Operon evidence: S1 nuclease mapping
Reference: Guillen N, et al. (1989), Weinrauch Y, et al. (1989)
Comments: The 3' ends of the yuxH and the converging yuzC coding regions overlap. The terminator that was found experimentally for yuxH is downstream of yuzC, upstream of degQ. The low-resolution S1 nuclease mapping estimated the termination signal to be about 30 base pairs downstream of the indicated stem-loop.

Promoters

Binding factor Regulation Location Absolute position Binding seq.(cis-element) Experimental evidence
SigA Promoter -49:+17 3259283..3259348 TTTTCATGTTTAGACAATTTTCGTCAAATTATTTGATATACTTAGGGGTGAAAGCCGCGCGTATTG Weinrauch Y, et al. (1989): PE
Spo0A Negative -49:+17 3259283..3259348 TTTTCATGTTTAGACAATTTTCGTCAAATTATTTGATATACTTAGGGGTGAAAGCCGCGCGTATTG Fujita M, et al. (2005): RG
Molle V, et al. (2003): CH GS

Terminator

Terminator sequence Absolute position Position from stop codon Free energy [kcal/mol] Downstream of
GAAAAGGCCACAACTTTAGCGTTGCGGTCTTTTTCGGTGTTTGT
     >>>>>>>>>      <<<<<<<<<
3257598..3257621
416..439
-9.6
yuxH
